L-isoleucine biosynthesis in Geobacter metallireducens (strain ATCC 53774 / DSM 7210 / GS-15)

Class: Amino-acid biosynthesis

Sub-pathway: L-isoleucine from 2-oxobutanoate
Step 2 of 4: Ketol-acid reductoisomerase (NADP(+)), gene ilvC (Gmet_1262), UniProt Q39W76, EC 1.1.1.86
  (2R)-2,3-dihydroxy-3-methylbutanoate + NADP(+) = (2S)-2-acetolactate + NADPH + H(+) [RHEA:22068]
  (2R,3R)-2,3-dihydroxy-3-methylpentanoate + NADP(+) = (S)-2-ethyl-2-hydroxy-3-oxobutanoate + NADPH + H(+) [RHEA:13493]
  Cofactors: Mg(2+)
  Evidence for the pathway: by sequence model
Step 3 of 4: Dihydroxy-acid dehydratase, gene ilvD (Gmet_1259), UniProt Q39W79, EC 4.2.1.9
  (2R)-2,3-dihydroxy-3-methylbutanoate => 3-methyl-2-oxobutanoate + H2O [RHEA:24809]
  (2R,3R)-2,3-dihydroxy-3-methylpentanoate => (S)-3-methyl-2-oxopentanoate + H2O [RHEA:27694]
  Cofactors: [2Fe-2S] cluster, Mg(2+)
  Evidence for the pathway: by sequence model
